ID3: innate immunity interactions
Curated in InnateDB. Organism: Homo sapiens.

ELAVL1 interacts with ID3 (physical association; ID3 rna). coimmunoprecipitation, fibroblast, lung cell line, PMID 19289500
LYL1 interacts with ID3 (transcriptional regulation; ID3 dna). chromatin immunoprecipitation assay, lymphocyte, chronic myeloid leukemia cell line, PMID 18160048
TSC1 physically interacts with ID3 (physical interaction). two hybrid, PMID 17355907